Relations of Homo sapiens ITFG1 in Comparative Toxicogenomics Database, through Pathway Commons
Gene-to-gene relations here were derived automatically, often by joining two papers through a shared chemical. They need not mean that one gene acts on the other.

ITFG1 has its expression controlled by INS [PMID 28628672].
ITFG1 is affected by 3-isobutyl-1-methyl-7H-xanthine [PMID 28628672]; Aflatoxin B2 alpha [PMID 30157460]; N(alpha)-methyl-L-tryptophan [PMID 31054353]; aflatoxin B1 [PMID 27153756]; aristolochic acid A [PMID 33212167]; atrazine [PMID 22378314]; benzo[a]pyrene [PMID 30157460]; benzo[a]pyrene diol epoxide I [PMID 20382639]; bisphenol A [PMID 33376534]; bisphenol F [PMID 28628672]; copper(II) sulfate [PMID 19549813]; cyclosporin A [PMID 25562108]; dexamethasone [PMID 28628672]; dicrotophos [PMID 28302478]; ethyl methanesulfonate [PMID 23649840]; formaldehyde [PMID 23649840]; fulvestrant [PMID 31601247]; hydrogen peroxide [PMID 18951874]; indometacin [PMID 28628672]; ivermectin [PMID 32959892]; lead(0) [PMID 28903495]; methyl methanesulfonate [PMID 23649840]; methylmercury chloride [PMID 28001369]; paracetamol [PMID 22230336, 29067470]; picoxystrobin [PMID 33512557].
ITFG1 is affected by potassium chromate [PMID 22714537]; rotenone [PMID 33512557]; sunitinib [PMID 31533062]; theophylline [PMID 18951874]; valproic acid [PMID 23179753, 27188386].